superpathway of aflatoxin biosynthesis (MetaCyc pathway)

37 reactions in ModelSEED biochemistry, ordered through shared intermediates.

1. S-Adenosyl-L-methionine + 6-Demethylsterigmatocystin <=> S-Adenosyl-homocysteine + H+ + Sterigmatocystin
  S-Adenosyl-L-methionine:6-demethylsterigmatocystin 6-O-methyltransferase, rxn02232; EC 2.1.1.109
2. S-Adenosyl-L-methionine + Sterigmatocystin <=> S-Adenosyl-homocysteine + H+ + O-Methylsterigmatocystin
  S-adenosyl-L-methionine:sterigmatocystin 8-O-methyltransferase, rxn02231; EC 2.1.1.110
3. 2 NADPH + 2 O2 + 2 H+ + O-Methylsterigmatocystin => H2O + 2 NADP + CO2 + Methanol + Aflatoxin B1
  RXN-9497.c, rxn25625; EC 1.14.13.175
4. 6-Demethylsterigmatocystin => anthra[2,3-b]furo[3,2-d]furan-5,10-dione, 3a,12a-dihydro-4,6,8-trihydroxy-, (3aS-cis)-
  RXN-9496.c, rxn25624
5. dihydrodemethylsterigmatocystin => Versicolorin C
  RXN-9499.c, rxn25628
6. NADPH + Versicolorin C => NADP + 3 H+ + anthra[2,3-b]furo[3,2-d]furan-5,10-dione, 3a,12a-dihydro-4,6,8-trihydroxy-, (3aS-cis)-
  RXN-9495.c, rxn25622
7. S-Adenosyl-L-methionine + dihydrodemethylsterigmatocystin <=> S-Adenosyl-homocysteine + H+ + dihydrosterigmatocystin
  RXN-9500.c, rxn25631; EC 2.1.1.109
8. S-Adenosyl-L-methionine + dihydrosterigmatocystin <=> S-Adenosyl-homocysteine + H+ + dihydro-O-methylsterigmatocystin
  RXN-9501.c, rxn25632; EC 2.1.1.110
9. 2 NADPH + 2 O2 + 2 H+ + dihydro-O-methylsterigmatocystin => H2O + 2 NADP + CO2 + Methanol + Aflatoxin B2
  RXN-9502.c, rxn25633
10. 7 H+ + 7 Malonyl-CoA + Hexanoyl-ACP <=> 2 H2O + 7 CoA + 7 CO2 + ACP + norsolorinate anthrone
  malonyl-CoA:hexanoate malonyltransferase (norsolorinic acid anthrone-forming), rxn40096; EC 2.3.1.221
11. O2 + norsolorinate anthrone => H2O + hexanoyl-1,3,6,8-tetrahydroxy-anthraquinone
  norsolorinate anthrone oxidase, rxn22001; EC 1.13.12.20
12. 2 H+ + hexanoyl-1,3,6,8-tetrahydroxy-anthraquinone + NADH-P-OR-NOP <=> (1'S)-averantin + NAD-P-OR-NOP
  RXN-9480.c, rxn25602
13. NADPH + O2 + H+ + (1'S)-averantin => H2O + NADP + (1'S,5'S)-hydroxyaverantin
  RXN-9481.c, rxn25605; EC 1.14.13.174
14. NAD + (1'S,5'S)-hydroxyaverantin <=> NADH + H+ + 5'-ketoaverantin
  RXN-9483.c, rxn25609; EC 1.1.1.352; dG'0 6.4 +/- 0.3 kcal/mol (eQuilibrator)
15. 5'-ketoaverantin <=> H2O + (1'S,5'S)-averufin
  RXN-9485.c, rxn25611; EC 4.2.1.142
16. NADPH + O2 + (1'S,5'S)-averufin => H2O + NADP + hydroxyversicolorone
  RXN-9486.c, rxn25612
17. NADPH + O2 + H+ + hydroxyversicolorone => H2O + NADP + 3-(2-(acetyloxy)ethyl)-2,3-dihydro-2,4,6,8-tetrahydroxyanthra(2,3-b)furan-5,10-dione
  RXN-9487.c, rxn25614
18. H2O + 3-(2-(acetyloxy)ethyl)-2,3-dihydro-2,4,6,8-tetrahydroxyanthra(2,3-b)furan-5,10-dione <=> Acetate + versiconal
  RXN-9488.c, rxn25615
19. NADPH + H+ + versiconal <=> NADP + 9,10-anthracenedione, 1,3,6,8-tetrahydroxy-2-(3-hydroxy-1-(hydroxymethyl)propyl)-, (-)-
  RXN-9491.c, rxn25618
20. norsolorinate anthrone => Acetyl-CoA
  RXN-9479.c, rxn25601
21. NADPH + O2 + H+ + (1'S)-averantin => H2O + NADP + (1'S,5'R)-hydroxyaverantin
  RXN-9482.c, rxn25607
22. NAD + (1'S,5'R)-hydroxyaverantin <=> NADH + H+ + 5'-ketoaverantin
  RXN-9484.c, rxn25610; EC 1.1.1.352; dG'0 6.4 +/- 0.3 kcal/mol (eQuilibrator)
23. NADPH + H+ + hydroxyversicolorone <=> NADP + versicolorone
  RXN-9489.c, rxn25616
24. NADPH + O2 + H+ + versicolorone => H2O + NADP + 9,10-Anthracenedione, 2-(3-(acetyloxy)-1-(hydroxymethyl)propyl)-1,3,6,8-tetrahydroxy-, (-)-
  RXN-9492.c, rxn25619
25. H2O + 9,10-Anthracenedione, 2-(3-(acetyloxy)-1-(hydroxymethyl)propyl)-1,3,6,8-tetrahydroxy-, (-)- => Acetate + 9,10-anthracenedione, 1,3,6,8-tetrahydroxy-2-(3-hydroxy-1-(hydroxymethyl)propyl)-, (-)-
  RXN-9493.c, rxn25620; EC 3.1.1.94
26. NADPH + H+ + 3-(2-(acetyloxy)ethyl)-2,3-dihydro-2,4,6,8-tetrahydroxyanthra(2,3-b)furan-5,10-dione <=> NADP + 9,10-Anthracenedione, 2-(3-(acetyloxy)-1-(hydroxymethyl)propyl)-1,3,6,8-tetrahydroxy-, (-)-
  RXN-9490.c, rxn25617; EC 1.1.1.353
27. versiconal => H2O + Versicolorin C
  RXN-9494.c, rxn25621; EC 4.2.1.143
28. NADP + Versicolorin C <=> NADPH + H+ + anthra[2,3-b]furo[3,2-d]furan-5,10-dione, 3a,12a-dihydro-4,6,8-trihydroxy-, (3aS-cis)-
  unnamed reaction, rxn46181
29. O-Methylsterigmatocystin => Aflatoxin G1
  RXN-9498.c, rxn25627
30. dihydro-O-methylsterigmatocystin => Aflatoxin G2
  RXN-9503.c, rxn25635
31. NADPH + 2 H+ + hexanoyl-1,3,6,8-tetrahydroxy-anthraquinone <=> NADP + (1'S)-averantin
  RXN-9480.c.metaexp.NADP_NADPH, rxn37421; EC 1.1.1.349
32. O2 + Reduced flavin + (1'S)-averantin <=> H2O + H+ + Flavin + (1'S,5'R)-hydroxyaverantin
  unnamed reaction, rxn45521; EC 1.14.14.116
33. NADH + 2 H+ + hexanoyl-1,3,6,8-tetrahydroxy-anthraquinone <=> NAD + (1'S)-averantin
  RXN-9480.c.metaexp.NAD_NADH, rxn37422
34. O2 + Reduced flavin + (1'S)-averantin <=> H2O + H+ + Flavin + (1'S,5'S)-hydroxyaverantin
  unnamed reaction, rxn46728
35. 2 O2 + O-Methylsterigmatocystin + 2 Reduced flavin <=> H2O + CO2 + 2 H+ + Methanol + Aflatoxin B1 + 2 Flavin
  unnamed reaction, rxn45353; EC 1.14.14.117
36. 2 O2 + 2 Reduced flavin + dihydro-O-methylsterigmatocystin <=> H2O + CO2 + 2 H+ + Methanol + 2 Flavin + Aflatoxin B2
  unnamed reaction, rxn45711
37. O2 + Reduced flavin + (1'S,5'S)-averufin <=> H2O + 2 H+ + Flavin + hydroxyversicolorone
  unnamed reaction, rxn46407

Classes: Secondary Metabolite Biosynthesis

Contains: (1'S,5'S)-averufin biosynthesis; aflatoxins B1 and G1 biosynthesis; aflatoxins B2 and G2 biosynthesis; sterigmatocystin biosynthesis; versicolorin B biosynthesis